Peptidoglycan biosynthesis in Ruegeria sp. (strain TM1040) (Silicibacter sp.)

Class: Cell wall biogenesis

Member: D-alanine--D-alanine ligase, gene ddl (TM1040_0686), UniProt Q1GIU7, EC 6.3.2.4
  2 D-alanine + ATP = D-alanyl-D-alanine + ADP + phosphate + H(+) [RHEA:11224]
  Cofactors: Mg(2+), Mn(2+)
  Location: Cytoplasm
  Evidence for the pathway: by sequence model
Member: Phospho-N-acetylmuramoyl-pentapeptide-transferase, gene mraY (TM1040_2020), UniProt Q1GF14, EC 2.7.8.13
  UDP-N-acetyl-alpha-D-muramoyl-L-alanyl-gamma-D-glutamyl-meso-2,6-diaminopimeloyl-D-alanyl-D-alanine + di-trans,octa-cis-undecaprenyl phosphate = di-trans,octa-cis-undecaprenyl diphospho-N-acetyl-alpha-D-muramoyl-L-alanyl-D-glutamyl-meso-2,6-diaminopimeloyl-D-alanyl-D-alanine + UMP [RHEA:28386]
  Cofactors: Mg(2+)
  Location: Cell inner membrane; Multi-pass membrane protein
  Function: Catalyzes the initial step of the lipid cycle reactions in the biosynthesis of the cell wall peptidoglycan: transfers peptidoglycan precursor phospho-MurNAc-pentapeptide from UDP-MurNAc-pentapeptide onto the lipid carrier undecaprenyl phosphate, yielding undecaprenyl-pyrophosphoryl-MurNAc-pentapeptide, known as lipid I.
  Evidence for the pathway: by sequence model
Member: UDP-N-acetylenolpyruvoylglucosamine reductase, gene murB (TM1040_0685), UniProt Q1GIU8, EC 1.3.1.98
  UDP-N-acetyl-alpha-D-muramate + NADP(+) = UDP-N-acetyl-3-O-(1-carboxyvinyl)-alpha-D-glucosamine + NADPH + H(+) [RHEA:12248]
  Cofactors: FAD
  Location: Cytoplasm
  Function: Cell wall formation.
  Evidence for the pathway: by sequence model
Member: UDP-N-acetylmuramate--L-alanine ligase, gene murC (TM1040_0683), UniProt Q1GIV0, EC 6.3.2.8
  UDP-N-acetyl-alpha-D-muramate + L-alanine + ATP = UDP-N-acetyl-alpha-D-muramoyl-L-alanine + ADP + phosphate + H(+) [RHEA:23372]
  Location: Cytoplasm
  Function: Cell wall formation.
  Evidence for the pathway: by sequence model
Member: UDP-N-acetylmuramoylalanine--D-glutamate ligase, gene murD (TM1040_0679), UniProt Q1GIV4, EC 6.3.2.9
  UDP-N-acetyl-alpha-D-muramoyl-L-alanine + D-glutamate + ATP = UDP-N-acetyl-alpha-D-muramoyl-L-alanyl-D-glutamate + ADP + phosphate + H(+) [RHEA:16429]
  Location: Cytoplasm
  Evidence for the pathway: by sequence model
Member: UDP-N-acetylglucosamine--N-acetylmuramyl-(pentapeptide) pyrophosphoryl-undecaprenol N-acetylglucosamine transferase, gene murG (TM1040_0682), UniProt Q1GIV1, EC 2.4.1.227
  di-trans,octa-cis-undecaprenyl diphospho-N-acetyl-alpha-D-muramoyl-L-alanyl-D-glutamyl-meso-2,6-diaminopimeloyl-D-alanyl-D-alanine + UDP-N-acetyl-alpha-D-glucosamine = di-trans,octa-cis-undecaprenyl diphospho-[N-acetyl-alpha-D-glucosaminyl-(1->4)]-N-acetyl-alpha-D-muramoyl-L-alanyl-D-glutamyl-meso-2,6-diaminopimeloyl-D-alanyl-D-alanine + UDP + H(+) [RHEA:31227]
  Location: Cell inner membrane; Peripheral membrane protein; Cytoplasmic side
  Evidence for the pathway: by sequence model
Member: Glutamate racemase, gene murI (TM1040_1122), UniProt Q1GHL1, EC 5.1.1.3
  L-glutamate = D-glutamate [RHEA:12813]
  Function: Provides the (R)-glutamate required for cell wall biosynthesis.
  Evidence for the pathway: by sequence model
